Organism: Homo sapiens
Source: HGNC, mainclass

Members (19):
ADAMTS1, ADAMTS10, ADAMTS12, ADAMTS13, ADAMTS14, ADAMTS15, ADAMTS16, ADAMTS17, ADAMTS18, ADAMTS19, ADAMTS2, ADAMTS20, ADAMTS3, ADAMTS4, ADAMTS5, ADAMTS6, ADAMTS7, ADAMTS8, ADAMTS9

Category: ADAM metallopeptidases with thrombospondin type 1 motif